Pathway figure: Scheme for the proposed mechanisms of the anti-neuroinflammatory effects of Isovitexin
Paper: Isovitexin-Mediated Regulation of Microglial Polarization in Lipopolysaccharide-Induced Neuroinflammation via Activation of the CaMKKβ/AMPK-PGC-1α Signaling Axis. Bingrun Liu, et al. Front Immunol. 2019;10:2650. PMC6868066, F11
Automatic matches of the figure's words to Homo sapiens gene names (unchecked): CAMKK2, PRKAA1, PRKAA2, PRKAB1, PRKAB2, PRKAG1, PRKAG2, PRKAG3, PPARGC1A

Caption: Scheme for the proposed mechanisms of the anti-neuroinflammatory effects of Isovitexin. The mechanisms involve Isovitexin promoting microglia M2 polarization and inhibition of M1 polarization, and the activation of PPARγ and CaMKKβ/AMPK- PGC-1α signaling pathway.
